YNCM0023C (SGD:S000006764)
Organism: Saccharomyces cerevisiae S288C
Type: Gene Ontology causal activity model

Annotated activities:
- YNCM0023C acts in translational elongation [curator inference: PMID 9023104]
- YNCM0023C has triplet codon-amino acid adaptor activity [match to sequence model: PMID 9023104]
Other statements:
- YNCM0023C (located in cytosol) [curator inference: PMID 9023104]